Text mining of the figure suggests these Homo sapiens genes: HSR, HSP90B2P, HSP90AA1, HSP90B1, TRAP1, HSP90AB1, HSPA1A, HSPA4, NFKB1, IL13, IL6

Caption: Heat leads to splanchnic hypoxia and metabolic stress. Heat and hypoxia increase the production of oxidants (e.g., reactive oxygen species (ROS)), consequently activating the heat shock response pathway (HSR) to maintain homeostasis. Higher exposure to oxidants increases epithelial permeability by disrupting tight junction proteins. Increased permeability of the intestinal mucosa mediates the passage of luminal contents (e.g., endotoxins and bacteria), activating the immune response mediated by the Toll-like receptor (TLR) signaling pathway and contributing to the host defense system.
Paper: Heat Stress-Mediated Activation of Immune–Inflammatory Pathways. Juan M. Cantet, et al. Antibiotics (Basel). 2021 Nov;10(11):1285. PMC8615052, F2
Pathway figure: Heat Stress-Mediated Activation of Immune–Inflammatory Pathways
